Tuba8 mouse PMID:21041996
GO-CAM causal activity model. Organism: Mus musculus.

Activities:
1. activity of Tuba8 [mutant phenotype: PMID 21041996]
   occurs in: acrosomal vesicle [PMID 21041996]
   part of: spermatogenesis [PMID 21041996]

2. activity of Tuba8 [direct assay: PMID 21041996]
   occurs in: testis [PMID 21041996]

3. activity of Tuba8 [direct assay: PMID 21041996]
   occurs in: Purkinje cell [PMID 21041996]

4. activity of Tuba8 [mutant phenotype: PMID 21041996]
   occurs in: cytoplasm [PMID 21041996]

5. activity of Tuba8 [mutant phenotype: PMID 21041996]
   part of: spermatid development [PMID 21041996]

Gene products: Tuba8